RHEA:49940: dihydrophenazinedicarboxylate synthase

Enzyme classification: EC 1.10.3.16, dihydrophenazinedicarboxylate synthase
Equation: (1R,10aS)-1,4,10,10a-tetrahydrophenazine-1-carboxylate + O2 = (10aS)-10,10a-dihydrophenazine-1-carboxylate + H2O2
Left side:
- (1R,10aS)-1,4,10,10a-tetrahydrophenazine-1-carboxylate: CHEBI:131981; formula C13H11N2O2, charge -1; SMILES O=C([O-])[C@@H]1C=CCC2=Nc3ccccc3N[C@H]21
- O2 [dioxygen]: CHEBI:15379; formula O2, charge 0; SMILES O=O
Right side:
- (10aS)-10,10a-dihydrophenazine-1-carboxylate: CHEBI:132003; formula C13H9N2O2, charge -1; SMILES O=C([O-])C1=CC=CC2=Nc3ccccc3N[C@@H]12
- H2O2 [hydrogen peroxide]: CHEBI:16240; formula H2O2, charge 0; SMILES OO
Reaction SMILES (left to right): [H][C@@]12NC3=C(C=CC=C3)/N=C\1CC=C[C@H]2C(=O)[O-].O=O>>[H][C@@]12NC3=C(C=CC=C3)/N=C\1C=CC=C2C(=O)[O-].[H]OO[H]
Status: approved, chemically balanced.
Cross-references: MetaCyc RXN-17690; KEGG R11491

Enzymes curated in Swiss-Prot (3 proteins, 3 organisms):
- Burkholderia lata (strain ATCC 17760 / DSM 23089 / LMG 22485 / NCIMB 9086 / R18194 / 383): phzG, Dihydrophenazinedicarboxylate synthase (Q396C5; physiological direction left-to-right; experimental; PMID:23897464)
- Pseudomonas fluorescens: phzG, Dihydrophenazinedicarboxylate synthase (Q51793; physiological direction left-to-right; experimental; PMID:23897464)
- Pseudomonas chlororaphis (Pseudomonas aureofaciens): phzD, Dihydrophenazinedicarboxylate synthase (Q51521; physiological direction left-to-right; by similarity)

Literature: PMID:23897464
